CellML model, repository aram148/12L_Platform1: Cross-bridge phosphorylation and regulation of latch state in smooth muscle

Publication: PMID 3337223

This CellML model runs in both OpenCell and COR to replicate the published results (figure 6a). The units have been checked and they are consistent.
ABSTRACT: We have developed a minimum kinetic model for cross-bridge interactions with the thin filament in smooth muscle. The model hypothesizes two types of cross-bridge interactions: 1) cycling phosphorylated cross bridges and 2) noncycling dephosphorylated cross bridges ("latch bridges"). The major assumptions are that 1) Ca2+-dependent myosin phosphorylation is the only postulated regulatory mechanism, 2) each myosin head acts independently, and 3) latch bridges are formed by dephosphorylation of an attached cross bridge. Rate constants were resolved by fitting data on the time courses of myosin phosphorylation and stress development. Comparison of the rate constants indicates that latch-bridge detachment is the rate-limiting step. Model simulations predicted a hyperbolic dependence of steady-state stress on myosin phosphorylation, which corresponded with the experimental observation of high values of stress with low levels of phosphorylation in intact tissues. Model simulations also predicted the experimental observation that an initial phosphorylation transient only accelerates stress development, with no effect on the final steady-state levels of stress. Because the only Ca2+-dependent regulatory mechanism in this model was activation of myosin light chain kinase, these results are consistent with the hypothesis that myosin phosphorylation is both necessary and sufficient for the development of the latch state.
The original paper reference is cited below:
Cross-bridge phosphorylation and regulation of latch state in smooth muscle, Hai CM, Murphy RA, 1988, American Journal of Physiology, 254, C99-C106. PubMed ID: 3337223

Component M
  values: M = 1
  d(M)/dtime = (-k1) * M + k2 * Mp + k7 * AM
Component Mp
  values: Mp = 0
  d(Mp)/dtime = k4 * AMp + k1 * M - (k2 + k3) * Mp
Component AMp
  values: AMp = 0
  d(AMp)/dtime = k3 * Mp + k6 * AM - (k5 + k4) * AMp
Component AM
  values: AM = 0
  d(AM)/dtime = k5 * AMp - (k6 + k7) * AM
Component phosphorylation
  phosphorylation = AMp + Mp
Component stress
  stress = AMp + AM
Component model_parameters
  values: k2 = 0.5 first order rate constant, k5 = 0.5 first order rate constant, k3 = 0.4 first order rate constant, k4 = 0.1 first order rate constant, k7 = 0.01 first order rate constant
  k1 = {0.55 if time >= 0 and time < 5; otherwise 0.3}
  k6 = k1